Know your neighbors: microbial recognition at the intestinal barrier and its implications for gut homeostasis and inflammatory bowel disease
Know your neighbors: microbial recognition at the intestinal barrier and its implications for gut homeostasis and inflammatory bowel disease. Krishna Iyer, et al. Front Cell Dev Biol. 2023;11:1228283. PMC10375050, F3

ALPK1-TIFA Signaling Pathway in Intestinal Epithelial Cells: Heptose 1,7-Bisphosphate (HBP) and ADP-β-d-manno-heptose (ADP-heptose) are intermediates in the biosynthesis of lipopolysaccharide (LPS). Both HBP, and ADP-heptose can activate a pro-inflammatory signaling pathway via ALPK1-dependent TIFA oligomerization in the cytosol.

Possible Homo sapiens genes, matched automatically to the figure's text: ALPK1, TIFA, TRAF6
